Organism: Mus musculus

Receptors in cell-cell communication lists:
- Ar (Androgen receptor): listed by CellChatDB v2; Androstenedione signalling; non-protein signaling

Ligand: Androstenedione (made or released through Cyp17a1)